Povidone
Mus musculus, Comparative Toxicogenomics Database, MeSH D011205

Interactions in context:
- [Silver Compounds co-treated with Povidone] results in increased expression of APP protein (PMID 35697184)
- [Silver Compounds co-treated with Povidone] results in decreased expression of DLG4 protein (PMID 35697184)
- [Silver Compounds co-treated with Povidone] results in decreased expression of MAP2 protein (PMID 35697184)
- [Silver Compounds co-treated with Povidone] results in increased activity of MAPK1 protein (PMID 21729742)
- [Silver Compounds co-treated with Povidone] results in increased activity of MAPK3 protein (PMID 21729742)
- [Silver Compounds co-treated with Povidone] results in increased expression of PINK1 protein (PMID 35697184)
- [Silver Compounds co-treated with Povidone] results in decreased expression of PPARGC1A protein (PMID 35697184)
- [Silver Compounds co-treated with Povidone] results in increased expression of PRKN protein (PMID 35697184)
- [Silver Compounds co-treated with Povidone] results in increased activity of PTK2 protein (PMID 21729742)
- [Silver Compounds co-treated with Povidone] results in increased expression of SYP protein (PMID 35697184)
- [Silver Compounds co-treated with Povidone] results in increased expression of VEGFA protein (PMID 21729742)

Effects on cell and tissue processes:
- [[Silver Compounds co-treated with Povidone] results in increased uptake of Silver] which results in increased cellular response to silver ion, in Hippocampus (PMID 35697184)
- [Silver Compounds co-treated with Povidone] results in decreased maintenance of synapse structure, in CA3 Region, Hippocampal, Neurons (PMID 35697184)
- [Silver Compounds co-treated with Povidone] results in increased negative regulation of mitochondrion organization, in CA3 Region, Hippocampal, Neurons (PMID 35697184)
